TreR regulon
Shewanella woodyi ATCC 51908, RegPrecise 3

Biological process: Trehalose utilization
Effector: Trehalose
Regulator family: LacI
Regulator locus tag: Swoo_1435
Regulog: TreR - Shewanellaceae
Regulator type: Transcription factor
Regulation mode: repressor
Size: 5 genes in 4 operons
Method: comparative genomics reconstruction; positions are relative to the first gene's start codon

Regulated operons:
- treP-pgm2. Site: TTTTGCAATCGTTTGCAAAA at -73 (score 6.4). Genes: treP (Swoo_1437): Trehalose phosphorylase (EC 2.4.1.64); pgm2 (Swoo_1436): beta-phosphoglucomutase.
- treR. Sites: GCTTGCAAACGATTGCAATT at -106 (score 6); TTTTGCAATCGTTTGCATTT at -83 (score 6.4). Genes: treR (Swoo_1435): Transcriptional regulator of trehalose utilization, LacI family.
- omp(Tre). Sites: AAATGCAAACGATTGCAAAA at -160 (score 6.4); AATTGCAATCGTTTGCAAGC at -137 (score 6). Genes: omp(Tre) (Swoo_1434): Trehalose-regulated TonB-dependent outer membrane receptor.
- treT. Site: TTTTGCAAACGATTGCAAAA at -175 (score 6.4). Genes: treT (Swoo_1438): Predicted trehalose permease, MFS family, FucP subfamily.
